Organism: Homo sapiens
Category: Metabolite Pathway / Drug Action

Description
Tritoqualine is an H1-antihistamine. H1-antihistamines interfere with the agonist action of histamine at the H1 receptor and are administered to attenuate inflammatory process in order to treat conditions such as allergic rhinitis, allergic conjunctivitis, and urticaria. Reducing the activity of the NF-κB immune response transcription factor through the phospholipase C and the phosphatidylinositol (PIP2) signalling pathways also decreases antigen presentation and the expression of pro-inflammatory cytokines, cell adhesion molecules, and chemotactic factors. Furthermore, lowering calcium ion concentration leads to increased mast cell stability which reduces further histamine release. First-generation antihistamines readily cross the blood-brain barrier and cause sedation and other adverse central nervous system (CNS) effects (e.g. nervousness and insomnia). Second-generation antihistamines are more selective for H1-receptors of the peripheral nervous system (PNS) and do not cross the blood-brain barrier. Consequently, these newer drugs elicit fewer adverse drug reactions.

Proteins
Gβ (GNB1, P62873); Protein kinase C beta type (PRKCB, P05771); Inositol 1,4,5-trisphosphate receptor type 1 (ITPR1, Q14643); Guanine nucleotide-binding protein G(q) subunit alpha (GNAQ, P50148); 1-phosphatidylinositol 4,5-bisphosphate phosphodiesterase beta-1 (PLCB1, Q9NQ66); Gγ (GNG2, P59768); Nuclear factor NF-kappa-B p105 subunit (NFKB1, P19838); Histamine H1 receptor (HRH1, P35367)

Metabolites
1,2-diacyl-sn-glycerol; Calcium; Guanosine diphosphate; Guanosine triphosphate; Histamine; Inositol 1,4,5-trisphosphate; Tritoqualine; Water; phosphatidylinositol 4,5-bisphosphate

Reactions and transport
1. Transport: Calcium [Endoplasmic Reticulum] => Calcium [Cytoplasm]; transporter: Inositol 1,4,5-trisphosphate receptor type 1 (ITPR1)
2. Histamine H1 receptor (Homo sapiens)_Gαq (Homo sapiens)_Guanosine diphosphate_Gβγ (Homo sapiens) (HRH1, GNAQ, GNB1, GNG2) => Histamine_Histamine H1 receptor (Homo sapiens) (HRH1) + Guanosine triphosphate_Gαq (Homo sapiens) (GNAQ) + Gβγ (GNB1, GNG2); in Cell Membrane
3. Water + phosphatidylinositol 4,5-bisphosphate => 1,2-diacyl-sn-glycerol + Inositol 1,4,5-trisphosphate; enzyme: 1-phosphatidylinositol 4,5-bisphosphate phosphodiesterase beta-1 (PLCB1); in Cell Membrane

Regulation
Tritoqualine inhibits (-) [Histamine:Histamine H1 receptor]
[Guanosine triphosphate:Gαq] activates (+) Phospholipase C, beta 1
Histamine activates (+) [Histamine H1 receptor:Gαq:Guanosine diphosphate:Gβγ]
1,2-Diacyl-sn-glycerol activates (+) protein kinase C beta
Inositol 1,4,5-trisphosphate activates (+) Inositol 1,4,5-trisphosphate receptor type 1 (ITPR1)
protein kinase C beta activates (+) Nuclear factor NF-kappa-B p105 subunit (NFKB1)
Calcium activates (+) protein kinase C beta

Linked pathways
Mast Cells Release Histamine via Histamine

References
PMID 22035879, PMID 7913608, PMID 2174351, PMID 2428378, PMID 11118617, PMID 10760467, PMID 9628581, PMID 27108799, PMID 3095147, PMID 16710414, PMID 10833460, PMID 17974005

Pathway: Tritoqualine H1-Antihistamine Action (SMP0062895, PW063854)